ZNF107: pathway-derived functional interactions
Reactome functional interaction network. Organism: Homo sapiens.

- ZNF107 is acted on by [expression control] NFYA, NFYB.